CLIP1: pathway-derived functional interactions
Reactome functional interaction network. Organism: Homo sapiens.

- CLIP1 acts on [activation] MAPK1, MAPK3.
- CLIP1 is acted on by [activation] MLST8, MTOR, RPTOR.
- CLIP1 is acted on by [catalysis, same complex, shared input] PLK1.
- CLIP1 is acted on by [catalysis] CCNB1, CCNB2, CDK1, ESPL1.
- CLIP1 is functionally linked, without direction, to [same complex, same reaction, shared input] CDC42, DIAPH2.
- CLIP1 is functionally linked, without direction, to [same complex, shared input] AHCTF1, AURKB, B9D2, BIRC5, BUB1, BUB1B, BUB3, CDC20, CDCA5, CDCA8, CENPA, CENPC, CENPE, CENPF, CENPH, CENPI, CENPK, CENPL, CENPM, CENPN, CENPO, CENPP, CENPQ, CENPS, CENPT, CENPU, CKAP5, CLASP1, CLASP2, DCTN2, DCTN3, DCTN6, DNAH1, DNAH5, DNAH8, DSN1, DYNC1H1, DYNC1I1, DYNC1I2, DYNC1LI1, DYNC1LI2, DYNLL1, DYNLL2, EML4, ERCC6L, HEL-36, INCENP, IQGAP1, ITGB3BP, KIF18A, KIF2A, KIF2B, KIF2C, KNL1, KNTC1, MAD1L1, MAD2L1, MAPRE1, MIS12, NDC80, NDE1, NDEL1, NSL1, NUDC, NUF2, NUP107, NUP133, NUP160, NUP37, NUP43, NUP85, NUP98, PAFAH1B1, PDS5A, PDS5B, PIK3CA, PIK3CB, PIK3R1, PIK3R2, PMF1, PPP1CC, RAC1, RAD21, RANBP2, RANGAP1, RCC2, RPS27, SEC13, SEH1L, SGO1, SGO2, SKA1, SKA2, SMC1A, SMC3, SPC24, SPC25, SPDL1, STAG1, STAG2, TAOK1, WAPL, XPO1, ZW10, ZWILCH, ZWINT.